Clec12a: innate immunity interactions
Curated in InnateDB. Organism: Mus musculus.

Runx3 physically associates with Clec12a gene (physical association; Clec12a DNA). chromatin immunoprecipitation array, dendritic cell, bone marrow, PMID 24204843